# Tricarboxylate transport protein (Tricarboxylate transport protein, mitochondrial, SLC25A1, UniProt P53007)

Organism: Homo sapiens

## Transport
Citrate: Mitochondrial Inner Membrane => Mitochondrial Outer Membrane (Active); transporter in Mitochondrial membrane

## Function
Involved in citrate-H(+)/malate exchange. Important for the bioenergetics of hepatic cells as it provides a carbon source for fatty acid and sterol biosyntheses, and NAD+ for the glycolytic pathway